Fadrozole
organism not stated, Comparative Toxicogenomics Database, MeSH D017316

Fadrozole results in decreased activity of protein:
- CYP19A1 (PMID 15985365)
